Relations of Homo sapiens MIR18B in Comparative Toxicogenomics Database, through Pathway Commons

MIR18B is affected by Silver [PMID 24974767, 26551752]; atrazine [PMID 27046698, 36498866]; biphenyl-4-amine [PMID 24857880]; cadmium dichloride [PMID 20145152]; cisplatin [PMID 21274007]; hydrogen peroxide [PMID 26339600]; sodium arsenite [PMID 28972549]; vinclozolin [PMID 36498866].